Protoporphyrin-IX biosynthesis in Limosilactobacillus reuteri (strain DSM 20016) (Lactobacillus reuteri)

Class: Porphyrin-containing compound metabolism

Sub-pathway: 5-aminolevulinate from L-glutamyl-tRNA(Glu)
Step 1 of 2: Glutamyl-tRNA reductase, gene hemA (Lreu_1703), UniProt A5VM68, EC 1.2.1.70
  (S)-4-amino-5-oxopentanoate + tRNA(Glu) + NADP(+) = L-glutamyl-tRNA(Glu) + NADPH + H(+) [RHEA:12344]
  Evidence for the pathway: by sequence model
Step 2 of 2: Glutamate-1-semialdehyde 2,1-aminomutase, gene hemL (Lreu_1700), UniProt A5VM65, EC 5.4.3.8
  (S)-4-amino-5-oxopentanoate = 5-aminolevulinate [RHEA:14265]
  Cofactors: pyridoxal 5'-phosphate
  Location: Cytoplasm
  Evidence for the pathway: by sequence model

Sub-pathway: coproporphyrinogen-III from 5-aminolevulinate
Step 2 of 4: Porphobilinogen deaminase, gene hemC (Lreu_1702), UniProt A5VM67, EC 2.5.1.61
  4 porphobilinogen + H2O = hydroxymethylbilane + 4 NH4(+) [RHEA:13185]
  Cofactors: dipyrromethane
  Evidence for the pathway: by sequence model
